Caption: The steroids identified in the C. officinalis hairy root culture organized in the simplified putative biosynthetic pathway. Important intermediates occurring at pathway branching points are incorporated in the scheme only as names.
Paper: The Influence of Exogenous Jasmonic Acid on the Biosynthesis of Steroids and Triterpenoids in Calendula officinalis Plants and Hairy Root Culture. Agata Rogowska, et al. Int J Mol Sci. 2022 Oct;23(20):12173. PMC9603384, F4
Pathway figure: Influence of Exogenous Jasmonic Acid on the Biosynthesis of Steroids and Triterpenoids in Calendula officinalis Plants and Hairy Root Culture
